Candidate Homo sapiens genes, from OCR of the figure and alias matching: PTEN, SCRIB, APC, IRF3, TRADD, FADD, BAD, CDK2, ATM, ATR, TERT, EGFR, GRB2, TBP, TYK2, STAT2, OASL, ANC

Caption: Human papilloma virus infection pathway with differentially expressed proteins (DEPs). The down-regulated DEPs are highlighted in a green color
Paper: Proteomic Analysis of Biomarkers Predicting Treatment Response in Patients with Head and Neck Cancers. Emeshaw Damtew Zebene, et al. Int J Mol Sci. 2024 Dec;25(23). PMC11641594, F5
Pathway figure: Human papilloma virus infection pathway with differentially expressed proteins (DEPs)
